Reaction: Diacylglycerol(plasmodium,C18:1,C18:2) + Mannosyl,phosphoethanolaminyl,trimannosyl-glucosaminyl-acylphosphatidyl inositol(plasmodium,C18:0,C18:1,C16:0) = Tetramannosyl-glucosaminyl-acylphosphatidyl inositol(plasmodium,C18:0,C18:1,C16:0) + Phosphatidyl ethanolamine(plasmodium,C18:1,C18:2)
Not balanced or not checked.
Compounds:
- Diacylglycerol(plasmodium,C18:1,C18:2) (MNXM1092776; biggM:dag_pf_18_1_18_2)
- Mannosyl,phosphoethanolaminyl,trimannosyl-glucosaminyl-acylphosphatidyl inositol(plasmodium,C18:0,C18:1,C16:0) (MNXM1093354; biggM:mem3gacpail_pf_18_0_18_1_16_0)
- Tetramannosyl-glucosaminyl-acylphosphatidyl inositol(plasmodium,C18:0,C18:1,C16:0) (MNXM1093329; biggM:m4gacpail_pf_18_0_18_1_16_0)
- Phosphatidyl ethanolamine(plasmodium,C18:1,C18:2) (MNXM1093926; biggM:pe_pf_18_1_18_2)

The same reaction in each source database:
- BiGG: Diacylglycerol(plasmodium,C18:1,C18:2) + Mannosyl,phosphoethanolaminyl,trimannosyl-glucosaminyl-acylphosphatidyl inositol(plasmodium,C18:0,C18:1,C16:0) = Phosphatidyl ethanolamine(plasmodium,C18:1,C18:2) + Tetramannosyl-glucosaminyl-acylphosphatidyl inositol(plasmodium,C18:0,C18:1,C16:0)

Names: H4phosphoethanolaminyltransferase,endoplasmicreticulum

Source identifiers: BiGG H4ET4er_18_1_18_2
MetaNetX MNXR157998
